Causal activity model. Organism: Homo sapiens.

1. protein binding, enabled by BCCIP [PMID 27694622]
   input: RAD51 [PMID 27694622]
2. activity of BCCIP [PMID 27694622]
   is causally upstream of, positive effect (+) positive regulation of strand invasion [PMID 27694622]
3. DNA strand exchange activity, enabled by RAD51 [PMID 27694622]
   part of: DNA strand invasion [PMID 27694622]
4. DNA binding, enabled by BCCIP [PMID 27694622]
5. identical protein binding, enabled by BCCIP [PMID 27694622]

Gene products: BCCIP, RAD51

Model: 27694622 BCCIP Hsap